Mevalonate Pathways

ModelSEED biochemistry holds 14 reactions in this class.

Broader classes: Isopentenyl Diphosphate Biosynthesis; Hemiterpene Biosynthesis; Terpenoid Biosynthesis; Secondary Metabolite Biosynthesis

Pathways whose reactions all fall in this class (3):
- mevalonate pathway I (8 reactions)
- mevalonate pathway II (archaea) (9 reactions)
- mevalonate pathway III (archaea) (9 reactions)